4-chloronitrobenzene degradation (MetaCyc pathway; reactions matched in BKMS-react)

- (hydroxyamino)benzene mutase (EC 5.4.4.1): 4-chloro-(hydroxyamino)benzene = 2-amino-5-chlorophenol
   note: natural substrates
   ids: MetaCyc RXN-8835; BRENDA BS390794
- 2-oxopent-4-enoate hydratase (EC 4.2.1.80) [Escherichia coli K-12 mhpD]: 5-chloro-4-hydroxy-2-oxopentanoate = (3E)-5-chloro-2-oxopent-3-enoate + H2O
   note: natural substrates
   ids: MetaCyc RXN-10381
- no enzyme assigned: 1-chloro-4-hydroxylaminobenzene + NADP+ = 1-chloro-4-nitrosobenzene + NADPH + H+
   note: natural substrates
   ids: MetaCyc RXN-8834
- aminomuconate-semialdehyde dehydrogenase (EC 1.2.1.32) [Homo sapiens ALDH8A1; Mus musculus Aldh8a1]: (2Z,4Z)-2-amino-5-chloro-6-oxohexa-2,4-dienoate + NAD+ + H2O = (2Z,4Z)-2-amino-5-chlorohexa-2,4-dienedioate + NADH + H+
   note: natural substrates
   ids: MetaCyc RXN-8837
- 2-amino-5-chlorophenol 1,6-dioxygenase (EC 1.13.11.76): 2-amino-5-chlorophenol + O2 = 2-amino-5-chloromuconate 6-semialdehyde
   note: natural substrates
   ids: MetaCyc RXN-8836; BRENDA BR50740
- no enzyme assigned: 1-chloro-4-nitrosobenzene + NADP+ + H2O = 1-chloro-4-nitrobenzene + NADPH + H+
   note: natural substrates
   ids: MetaCyc RXN-18438
- 2-aminomuconate deaminase (2-hydroxymuconate-forming) (EC 3.5.99.11): (2Z,4Z)-2-amino-5-chlorohexa-2,4-dienedioate + H2O + H+ = (2Z,4Z)-2-chloro-5-hydroxyhexa-2,4-dienedioate + ammonium
   note: natural substrates
   ids: MetaCyc RXN-8838
- 2-hydroxymuconate tautomerase (EC 5.3.2.6) [Bacillus subtilis subsp. subtilis str. 168 ywhB]: (2Z,4Z)-2-chloro-5-hydroxyhexa-2,4-dienedioate = (3E)-2-chloro-5-oxohex-3-enedioate
   note: natural substrates
   ids: MetaCyc RXN-10245
- 2-oxo-3-hexenedioate decarboxylase (EC 4.1.1.77): (3E)-2-chloro-5-oxohex-3-enedioate + H+ = (3E)-5-chloro-2-oxopent-3-enoate + CO2
   note: natural substrates
   ids: MetaCyc RXN-10246
Gene names in square brackets are Swiss-Prot proteins with that EC number.